Organism: Xylella fastidiosa (strain 9a5c)

Sub-pathway: chorismate from D-erythrose 4-phosphate and phosphoenolpyruvate
Step 2 of 7: 3-dehydroquinate synthase, gene aroB (XF_1334), UniProt Q9PDP5, EC 4.2.3.4
  7-phospho-2-dehydro-3-deoxy-D-arabino-heptonate = 3-dehydroquinate + phosphate [RHEA:21968]
  Cofactors: NAD(+), Co(2+), Zn(2+)
  Location: Cytoplasm
  Evidence for the pathway: by sequence model
Step 3 of 7: 3-dehydroquinate dehydratase, gene aroQ (XF_0047), UniProt Q9PH97, EC 4.2.1.10
  3-dehydroquinate = 3-dehydroshikimate + H2O [RHEA:21096]
  Function: Catalyzes a trans-dehydration via an enolate intermediate.
  Evidence for the pathway: by sequence model
Step 4 of 7: Shikimate dehydrogenase (NADP(+)), gene aroE (XF_0624), UniProt Q9PFN3, EC 1.1.1.25
  shikimate + NADP(+) = 3-dehydroshikimate + NADPH + H(+) [RHEA:17737]
  Evidence for the pathway: by sequence model
Step 5 of 7: Shikimate kinase, gene aroK (XF_1335), UniProt Q9PDP4, EC 2.7.1.71
  shikimate + ATP = 3-phosphoshikimate + ADP + H(+) [RHEA:13121]
  Cofactors: Mg(2+)
  Location: Cytoplasm
  Evidence for the pathway: by sequence model
Step 6 of 7: 3-phosphoshikimate 1-carboxyvinyltransferase, gene aroA (XF_2324), UniProt Q9PB21, EC 2.5.1.19
  3-phosphoshikimate + phosphoenolpyruvate => 5-O-(1-carboxyvinyl)-3-phosphoshikimate + phosphate [RHEA:21256]
  Location: Cytoplasm
  Evidence for the pathway: by sequence model
Step 7 of 7: Chorismate synthase, gene aroC (XF_1369), UniProt Q9PDL0, EC 4.2.3.5
  5-O-(1-carboxyvinyl)-3-phosphoshikimate = chorismate + phosphate [RHEA:21020]
  Cofactors: FMNH2
  Function: Catalyzes the anti-1,4-elimination of the C-3 phosphate and the C-6 proR hydrogen from 5-enolpyruvylshikimate-3-phosphate (EPSP) to yield chorismate, which is the branch point compound that serves as the starting substrate for the three terminal pathways of aromatic amino acid biosynthesis. This reaction introduces a second double bond into the aromatic ring system.
  Evidence for the pathway: by sequence model

Pathway: chorismate biosynthesis (metabolic intermediate biosynthesis) in Xylella fastidiosa (strain 9a5c).
